Caption: Summary of defense related transcription factors of phenylpropanoid pathway. MYB activators bind to AC elements in enzyme gene promoters and activate gene expression. Constitutive response mechanism of transcription factor involved in phenylpropanoid and lignin biosynthesis pathway.
Paper: Phenylpropanoid Pathway Engineering: An Emerging Approach towards Plant Defense. Vivek Yadav, et al. Pathogens. 2020 Apr;9(4):312. PMC7238016, F2
Pathway figure: Summary of defense related transcription factors of phenylpropanoid pathway
